Network: Hydrolysis of galactosylceramide sulfate
KEGG network element N00647, Homo sapiens
Type: Reference

Definition:
Sulfatide -- ARSA -> GalCer

Steps:
Step 1: Sulfatide is converted or moved to GalCer (Galactosylceramide) by ARSA.

Metabolites:
* Sulfatide (G11122)
* Galactosylceramide (G11121)

Genes:
* ARSA; arylsulfatase A (GeneID 410)

Network maps:
* Sphingolipid degradation (nt06014)
* Lysosome (nt06551)

Pathways:
* Sphingolipid metabolism (hsa00600)
